Sirtuin signaling pathway
Systems Biology Analysis of the Antagonizing Effects of HIV-1 Tat Expression in the Brain over Transcriptional Changes Caused by Methamphetamine Sensitization. Liana V. Basova, et al. Viruses. 2020 Apr;12(4):426. PMC7232389, F7

Sirtuin signaling pathway. Genes with overlapping actions observed in (A) Tat−/Meth vs. Tat−/Sal and in (B) Tat+/Meth vs. Tat−/Meth and assigned to sirtuin signaling were loaded into Cytoscape via Genemania; significant changes associated to assigned comparisons (p < 0.01) were visualized by loading the node attributes table. Tat−/Meth vs. Tat−/Sal p = 4.03 × 10−8 and Tat+/Meth vs. Tat−/Meth p = 3.24 × 10−7, with 50.4% and 46.4% overlap, respectively.

Automatic matches of the figure's words to Homo sapiens gene names (unchecked): PAM16, PPARA, HSF1, SDHA, ACSS2, SDHB, PFKM, SIRT2, SDHD, PPARG, ACLY, PPID, SDHC, ATG7, APP, LDHA, MTOR, PPIF, NOS3, RRP9, ATG14
